Role of cGMP-dependent signaling and potential for cGMP-modulation therapies in SCD
cGMP modulation therapeutics for sickle cell disease. Nicola Conran, et al. Exp Biol Med (Maywood). 2019 Feb;244(2):132-146. PMC6405827, Figure 2

Role of cGMP-dependent signaling and potential for cGMP-modulation therapies in SCD. Nitric oxide (NO) is generated from the conversion of L-arginine to L-citrulline by nitric oxide synthases (NOS), particularly endothelial NOS (eNOS). Once diffused across the endothelium, NO binds to the heme moiety of soluble guanylate cyclase (sGC) in smooth muscle cells and other cell types, promoting the conversion of guanosine triphosphate (GTP) to cyclic guanosine monophosphate (cGMP), which in turn activates cGMP-dependent protein kinases (PKG). The cascade of reactions triggered by this pathway plays a pivotal role in vascular homeostasis. Calcium removal from smooth muscle cells promotes relaxation of blood vessels and increases the blood flow. Besides promoting vasodilation, the cGMP-signaling pathway inhibits platelet activation and aggregation, endothelial activation, and adhesion molecule expression, decreasing adhesive interactions between platelets, erythrocytes, leukocytes and the endothelium. Additionally, sGC activation upregulates the expression of the gene encoding γ-globin (HBG) in erythroid cells, increasing fetal hemoglobin (HbF) levels in the erythrocytes and preventing HbS polymerization and hemolysis in sickle cell diseases (SCD). Since NO bioavailability is decreased in SCD due to hemolysis, NO inhalation, nitrite administration, or hydroxyurea are therapies that directly restore intravascular NO levels in varying efficacies, while supplementation with L-arginine provides the substrate for NO synthesis. sGC stimulators (heme-dependent) and activators (heme-independent) are a class of drugs that modulate sGC activity independently of NO. sGC activators increase the activity of sGC only in its oxidized Fe3+heme or heme-free (apo) state and are particularly efficient for activating sGC under oxidative stress conditions. Additionally, the inhibition of phosphodiesterases (PDEs), a group of enzymes that regulate cGMP by catalyzing its hydrolysis and degradation, has been investigated as therapy for SCD. Sildenafil is a selective inhibitor of PDE5, expressed in smooth muscle cells, platelets and corpus cavernosum, whereas IMR-687, BAY 73–6691 and PF04447943 inhibit PDE9, an isoform highly expressed in hematopoietic cells. HbS: hemoglobin S; VCAM: vascular cell adhesion molecule-1; ICAM: intercellular adhesion molecule-1. (A color version of this figure is available in the online journal.)

Possible Homo sapiens genes, matched automatically to the figure's text: SGCB, PRKG1, PDE1A, PDE2A, PDE4A, PDE4D, PDE8A, PDE6B, PDE8B, PDE1C, PDE3A, PDE3B, PDE4B, PDE4C, PDE6A, PDE6C, PDE7A, PDE9A, PDE1B, PDE10A, PDE7B, PDE11A, ICAM2, ICAM3, ICAM1, ICAM4, ICAM5
